# Rajab interstitial lung disease with brain calcification
KEGG disease H02466
Category: Respiratory system disease

Rajab interstitial lung disease with brain calcification (RILDBC) is severe growth restriction with combined brain, liver and lung involvement. Mutations in genes encoding phenylalanyl-tRNA synthetases cause this disease.

[Genes]
(RILDBC1) FARSB (phenylalanyl-tRNA synthetase subunit beta)
(RILDBC2) FARSA (phenylalanyl-tRNA synthetase subunit alpha)

[Pathways]
Aminoacyl-tRNA biosynthesis (hsa00970)

[Classification]
Human diseases in ICD-11 classification > 12 Diseases of the respiratory system > Respiratory diseases principally affecting the lung interstitium > CB05  Interstitial lung diseases associated with systemic diseases

[Cross-references]
ICD-11: CB05.Y
OMIM: 613658 619013

[References]
Rajab A et al. Recessive developmental delay, small stature, microcephaly and brain calcifications with locus on chromosome 2. Am J Med Genet A 149A:129-37 (2009) doi:10.1002/ajmg.a.32630
Antonellis A et al. Compound heterozygosity for loss-of-function FARSB variants in a patient with classic features of recessive aminoacyl-tRNA synthetase-related disease. Hum Mutat 39:834-840 (2018) doi:10.1002/humu.23424
Krenke K et al. FARSA mutations mimic phenylalanyl-tRNA synthetase deficiency caused by FARSB defects. Clin Genet 96:468-472 (2019) doi:10.1111/cge.13614
